Reaction class: C2x-C2y:*-O1a:C2x+C5x-C2x+C5x
KEGG reaction class RC01129 (atom-type changes at the reaction centre, the different atoms and the matched atoms)

Substrate-product pairs
* p-Benzoquinone / 2-Hydroxy-1,4-benzoquinone
* Juglone / 3,5-Dihydroxy-1,4-naphthoquinone

Reactions
* 2 Juglone + Oxygen <=> 2 3,5-Dihydroxy-1,4-naphthoquinone (R04327)
* 2-Hydroxy-1,4-benzoquinone <=> p-Benzoquinone + H2O (R06854)

Pathways
* Aminobenzoate degradation (rn00627)
* Microbial metabolism in diverse environments (rn01120)
